ARL1: innate immunity interactions
Curated in InnateDB. Organism: Homo sapiens.

RNF2 (RING1B) physically associates with ARL1 (physical association). coimmunoprecipitation, epithelial cell, prostate gland, PMID 24457600